A drug

[Properties]
Formula: C5H10NOS2. Na. H2O
Exact mass: 205.0207
Mol weight: 205.28

[Efficacy]
Diagnostic (coronary artery disease)

This drug is Ditiocade sodium (USAN).
KEGG drug D03877
Also called: Cisnoet (TN)

[Comment]
A final intermediate in the preparation of 99mTcN-NOET, for in-vivo diagnosis of coronary artery disease

[Cross-references]
CAS: 444190-52-7
PubChem: 17397961
LigandBox: D03877
